3'-phosphonato-5'-adenylyl sulfate(4-) (Homo sapiens): relations recorded in Recon X
These relations were computed from reaction records, so a cited paper may support only one of the underlying steps.

3'-phosphonato-5'-adenylyl sulfate(4-) is produced from 5'-adenylyl sulfate(2-) [PMID 9576487, 9668121, 9771708, 11931637, 12716056]; adenosine 3',5'-bismonophosphate(4-) [PMID 17466261].
3'-phosphonato-5'-adenylyl sulfate(4-) is used to produce 1-(3-O-sulfo-beta-D-galactosyl-(1->4)-beta-D-glucosyl)-N-acylsphingosine [PMID 1330860]; 3,3',5-triiodo-L-thyronine sulfate [PMID 8126143, 9463486, 10199779, 10512730, 11077054, 11535246 and 3 more]; 4-nitrophenyl hydrogen sulfate [PMID 8697101, 9566739, 9852044, 11535246, 12039030, 15293241]; 5'-adenylyl sulfate(2-) [PMID 10224133]; 5alpha-Dihydrotestosterone sulfate [PMID 1588921, 16399349]; L-cysteate(1-) [PMID 3346220, 6351723]; acetate [PMID 7601448, 9230113, 9601056, 9915799, 11087757, 12634318]; adenosine 3',5'-bismonophosphate(4-) [PMID 1147079, 1330860, 1554716, 1588921, 1898735, 1899619 and 116 more]; cholesterol sulfate [PMID 9799594, 12145317]; chondroitin sulfate E (GalNAc4,6diS-GlcA), precursor 5a [PMID 1147079, 10722746, 10781601, 11056388, 12080076, 12512856 and 1 more]; dehydroepiandrosterone sulfate(1-) [PMID 1588921, 2268288, 8185618, 11457664, 11535246]; dopamine 3-O-sulfate [PMID 6139755, 6770210, 11535246, 14622112, 15293241, 15358107]; estrone 3-sulfate(1-) [PMID 8185618, 11535246]; heparan sulfate proteoglycan [PMID 9346953, 9988768, 10608887, 12512855, 15303968]; hydrogensulfite; pregnenolone sulfate [PMID 9799594, 11457664, 12145317]; psychosine sulfate [PMID 1330860]; testosterone sulfate [PMID 1588921, 16399349]; thioredoxin disulfide; tyramine sulfate [PMID 11535246, 15293241].
3'-phosphonato-5'-adenylyl sulfate(4-) reacts with 17beta-hydroxy-5alpha-androstan-3-one [PMID 1588921, 16399349]; 2-aminoacrylic acid [PMID 3346220, 6351723]; 3,3',5-triiodo-L-thyronine [PMID 11535246, 15293241]; 3,3'-diiodo-L-thyronine [PMID 8767510, 9463486, 10199779, 11397879, 12039030]; 4-nitrophenolate [PMID 11535246, 15293241]; Digalactosylceramide [PMID 9030544]; N-acyl-beta-D-galactosylsphingosine [PMID 9030544]; beta-D-galactosyl-(1->4)-beta-D-glucosyl-(1<->1)-N-acylsphingosine [PMID 1330860, 8830034, 9030544, 23574804]; cholesterol [PMID 9799594, 11416019, 12145317, 12730293]; chondroitin sulfate E (GalNAc4,6diS-GlcA), precursor 5a [PMID 9883891, 10781596, 10913333, 10956661, 12512856]; dehydroepiandrosterone [PMID 1588921, 2268288, 8185618, 11457664, 11535246]; dopaminium(1+) [PMID 6139755, 6770210, 11535246, 14622112, 15293241, 15358107]; estrone [PMID 7678732, 7779757, 8185618, 11535246]; noradrenaline [PMID 11535246, 15293241]; pregnenolone [PMID 9799594, 11457664, 12145317]; psychosine(1+) [PMID 1330860]; testosterone [PMID 1588921, 16399349]; thioredoxin dithiol; tyraminium [PMID 11535246, 15293241].